Organism: Homo sapiens
Source: CollecTRI2
Regulator class: DNA-binding transcription factor
Content: signed links from curated resources and from text mining of abstracts (ExTRI2); counts in brackets are statements of an increase or a decrease

Activated targets (20):
- AMOT (angiomotin): ExTRI2; PMID 10328927
- CER1 (cerberus 1, DAN family BMP antagonist): ExTRI2 (3 up, 1 down); PMID 25977363, 26190893, 9600941, 10748463
- FOXA2 (forkhead box A2): ExTRI2 (2 up, 0 down); PMID 26494787, 26190893, 15355796
- GATA6 (GATA binding protein 6): ExTRI2; PMID 26190893
- GLP1R (glucagon like peptide 1 receptor): ExTRI2 (2 up, 0 down); PMID 30620636
- HDAC8 (histone deacetylase 8): ExTRI2; PMID 31908740, 32788915
- HNF4A (hepatocyte nuclear factor 4 alpha): ExTRI2; PMID 26190893
- KRT7 (keratin 7): ExTRI2; PMID 21778788
- OTX2 (orthodenticle homeobox 2): ExTRI2; PMID 26494787, 10529411
- PAX2 (paired box 2): ExTRI2 (3 up, 0 down); PMID 17166926
- PAX5 (paired box 5): ExTRI2; PMID 17166926
- PAX8 (paired box 8): ExTRI2; PMID 17166926
- PCDH8 (protocadherin 8): ExTRI2; PMID 12530965
- PXN (paxillin): ExTRI2; PMID 21132009
- SLC32A1 (solute carrier family 32 member 1): ExTRI2; PMID 17166926
- SOX17 (SRY-box transcription factor 17): ExTRI2; PMID 26190893
- SOX7 (SRY-box transcription factor 7): ExTRI2; PMID 26190893
- TNC (tenascin C): ExTRI2; PMID 21132009
- VIP (vasoactive intestinal peptide): ExTRI2; PMID 28017605
- WT1 (WT1 transcription factor): ExTRI2; PMID 24357672

Repressed targets (9):
- ARX (aristaless related homeobox): ExTRI2; PMID 30620636
- CCN2 (cellular communication network factor 2): ExTRI2; PMID 32057857
- DKK1 (dickkopf Wnt signaling pathway inhibitor 1): ExTRI2; PMID 17610272, 25977363
- GCG (glucagon): ExTRI2; PMID 30620636
- GSC (goosecoid homeobox): ExTRI2 (1 up, 1 down); PMID 28061432, 25977363, 26190893
- HESX1 (HESX homeobox 1): ExTRI2, Pavlidis2021 (1 up, 1 down); PMID 16527264, 25977363
- MAFB (MAF bZIP transcription factor B): ExTRI2; PMID 30620636
- PPY (pancreatic polypeptide): ExTRI2; PMID 30620636
- SST (somatostatin): ExTRI2; PMID 30620636

Targets with no sign in the literature, given a positive sign by the database's default rules (13):
- ANGPT1 (angiopoietin 1): ExTRI2; PMID 30076415
- AVPR2 (arginine vasopressin receptor 2): ExTRI2; PMID 19545367
- CHRD (chordin): GEREDB; PMID 19439497
- CXCR4 (C-X-C motif chemokine receptor 4): ExTRI2; PMID 30076415
- DAB1 (DAB adaptor protein 1): ExTRI2; PMID 20711475
- DLL1 (delta like canonical Notch ligand 1): ExTRI2; PMID 29712641
- EPHA1 (EPH receptor A1): ExTRI2; PMID 29912395
- FOXD4 (forkhead box D4): ExTRI2; PMID 35178396
- NODAL (nodal growth differentiation factor): ExTRI2; PMID 26494787
- NPY (neuropeptide Y): GEREDB; PMID 18721803
- PCDH7 (protocadherin 7): ExTRI2; PMID 25977363
- RELN (reelin): GEREDB; PMID 20711475
- RET (ret proto-oncogene): ExTRI2; PMID 25139858

Regulator: LHX1 (LIM homeobox 1)
